glnA regulon
Synechococcus sp. JA-3-3Ab, RegPrecise 3

Biological process: Nitrogen assimilation
Effector: L-glutamine
Regulator family: RF01739
Regulog: glnA - Cyanobacteria
Regulator type: RNA regulatory element
Size: 1 genes in 1 operons
Method: comparative genomics reconstruction; positions are relative to the first gene's start codon

Regulated operons:
Operon IF17
  Element: AATCGTTCATCCTCT... at -188 (score 48.9)
  IF17 (CYA_0922): Glutamine synthetase inactivating factor IF17
